Reaction: NAD+ + 2 L-Glutamate <-> NADH + H+ + L-Glutamine + 2-Oxoglutarate (SABIO-RK)

Bacillus subtilis: glutamate synthase (NADH) (EC 1.4.1.14).
  L-Glutamine + NADH + H+ + 2-Oxoglutarate => NAD+ + L-Glutamate; rate law Michaelis-Menten; pH 6.9, 30 °C; concentration(2-Oxoglutarate) 5e-06 to 1.67e-05 M, Km(NADH) 9.1e-05 M, concentration(L-Glutamine) 0.002 M, concentration(NADH) 5e-06 to 2e-05 M
  H+ + L-Glutamine + 2-Oxoglutarate + NADH => NAD+ + L-Glutamate; rate law Michaelis-Menten; pH 6.9, 30 °C; concentration(2-Oxoglutarate) 0.001 M, Km(NADH) 0.000113 M, concentration(NADH) 5e-06 to 2e-05 M
  L-Glutamine + NADH + 2-Oxoglutarate + H+ => NAD+ + L-Glutamate; rate law Michaelis-Menten; pH 6.9, 30 °C; concentration(NADH) 5e-06 to 2e-05 M, Km(L-Glutamine) 0.00012 M, concentration(L-Glutamine) 4e-05 to 0.0004 M, concentration(2-Oxoglutarate) 0.001 M
  NADH + H+ + L-Glutamine + 2-Oxoglutarate => NAD+ + L-Glutamate; rate law Competitive inhibition; pH 6.9, 30 °C; concentration(2-Oxoglutarate) 0.0005 M, concentration(L-Glutamine) 0.001 M, Ki(NADP+) 3.2e-05 M
  NADH + 2-Oxoglutarate + H+ + L-Glutamine => NAD+ + L-Glutamate; rate law Noncompetitive inhibition; pH 6.9, 30 °C; concentration(NADH) 0.0001 M, Ki(NADP+) 5.8e-05 M, concentration(L-Glutamine) 0.005 M, Ki(NADP+) 7.1e-05 M
  L-Glutamine + NADH + 2-Oxoglutarate + H+ => L-Glutamate + NAD+; rate law Noncompetitive inhibition; pH 6.9, 30 °C; concentration(2-Oxoglutarate) 0.0005 M, concentration(NADH) 0.0001 M, Ki(NADP+) 6.5e-05 M, Ki(NADP+) 2.6e-05 M
  NADH + 2-Oxoglutarate + L-Glutamine + H+ => L-Glutamate + NAD+; rate law Competitive product inhibition; pH 6.9, 30 °C; concentration(L-Glutamine) 0.001 M, Ki(NAD+) 0.00013 M, concentration(2-Oxoglutarate) 0.0005 M
  H+ + NADH + 2-Oxoglutarate + L-Glutamine => L-Glutamate + NAD+; rate law Noncompetitive product inhibition; pH 6.9, 30 °C; concentration(NADH) 0.0001 M, Ki(NAD+) 0.00023 M, concentration(L-Glutamine) 0.005 M, Ki(NAD+) 0.00024 M
Bacillus subtilis: glutamate synthase (NADH) (EC 1.4.1.14), gltA (P39812), gltB (O34399), gltA (P39812). Source: Glutamate synthase from Bacillus subtilis PCI 219 (PMID 3011766).
  NADH + L-Glutamine + 2-Oxoglutarate + H+ => L-Glutamate + NAD+; rate law Michaelis-Menten; pH 6.9, 30 °C; Km(2-Oxoglutarate) 1e-05 M, concentration(L-Glutamine) 3.3e-05 to 0.0001 M, concentration(2-Oxoglutarate) 5e-06 to 4e-05 M, concentration(NADH) 0.0002 M
  2-Oxoglutarate + L-Glutamine + H+ + NADH => NAD+ + L-Glutamate; rate law Michaelis-Menten; pH 6.9, 30 °C; concentration(2-Oxoglutarate) 5e-06 to 4e-05 M, concentration(L-Glutamine) 0.002 M, Km(2-Oxoglutarate) 1.2e-05 M
  L-Glutamine + H+ + 2-Oxoglutarate + NADH => L-Glutamate + NAD+; rate law Michaelis-Menten; pH 6.9, 30 °C; concentration(L-Glutamine) 4e-05 to 0.0004 M, Km(L-Glutamine) 0.000108 M, concentration(NADH) 0.0002 M
  2-Oxoglutarate + H+ + NADH + L-Glutamine => NAD+ + L-Glutamate; rate law Noncompetitive product inhibition; pH 6.9, 30 °C; concentration(2-Oxoglutarate) 0.0005 M, Ki(NAD+) 0.00029 M, Ki(NAD+) 0.00019 M, concentration(NADH) 0.0001 M
Saccharomyces cerevisiae: glutamate synthase (NADH) (EC 1.4.1.14).
  H+ + L-Glutamine + NADH + 2-Oxoglutarate => L-Glutamate + NAD+; pH 7.6, 37 °C; concentration(NADH) 0.00015 M, concentration(L-Glutamine) 0.005 M, Km(NADH) 7e-06 M, Km(L-Glutamine) 0.00028 M, concentration(2-Oxoglutarate) 0.0005 M, Km(2-Oxoglutarate) 4e-05 M
  H+ + NADH + 2-Oxoglutarate + L-Glutamine => NAD+ + L-Glutamate; rate law Competitive inhibition; pH 7.6, 37 °C; concentration(2-Oxoglutarate) 0.0005 M, concentration(L-Homocysteine sulfonamide) 0 to 5e-05 M, Ki(L-Homocysteine sulfonamide) 3.6e-06 M, concentration(NADH) 0.00015 M, concentration(L-Glutamine) 8.3e-05 to 0.001 M
  L-Glutamine + H+ + 2-Oxoglutarate + NADH => L-Glutamate + NAD+; rate law Competitive inhibition; pH 7.6, 37 °C; concentration(NADH) 0.00015 M, concentration(L-Glutamine) 8.3e-05 to 0.001 M, concentration(2-Oxoglutarate) 0.0005 M, Ki(L-Methionine sulfone) 5e-06 M
  NADH + L-Glutamine + H+ + 2-Oxoglutarate => NAD+ + L-Glutamate; rate law Competitive inhibition; pH 7.6, 37 °C; concentration(2-Oxoglutarate) 0.0005 M, concentration(NADH) 0.00015 M, Ki(L-Ethionine sulfone) 1.5e-05 M, concentration(L-Glutamine) 8.3e-05 to 0.001 M
  L-Glutamine + NADH + 2-Oxoglutarate + H+ => NAD+ + L-Glutamate; rate law Competitive inhibition; pH 7.6, 37 °C; concentration(L-Glutamine) 8.3e-05 to 0.001 M, concentration(NADH) 0.00015 M, Ki(L-Methionine-[S,R]-sulfoximine) 0.000146 M, concentration(2-Oxoglutarate) 0.0005 M
  2-Oxoglutarate + L-Glutamine + NADH + H+ => NAD+ + L-Glutamate; rate law Competitive inhibition; pH 7.6, 37 °C; concentration(2-Oxoglutarate) 0.0005 M, concentration(NADH) 0.00015 M, Ki(L-Albizziine) 0.0001 M, concentration(L-Glutamine) 8.3e-05 to 0.001 M
  2-Oxoglutarate + H+ + NADH + L-Glutamine => NAD+ + L-Glutamate; rate law Competitive inhibition; pH 7.6, 37 °C; concentration(L-Glutamine) 8.3e-05 to 0.001 M, concentration(NADH) 0.00015 M, concentration(2-Oxoglutarate) 0.0005 M, Ki(L-Homocysteic acid) 0.000178 M
  L-Glutamine + NADH + H+ + 2-Oxoglutarate => L-Glutamate + NAD+; rate law Competitive inhibition; pH 7.6, 37 °C; concentration(L-Glutamine) 8.3e-05 to 0.001 M, concentration(2-Oxoglutarate) 0.0005 M, Ki(L-Methionine-S,R-sulfoxide) 0.0003 M, concentration(NADH) 0.00015 M
  L-Glutamine + 2-Oxoglutarate + H+ + NADH => L-Glutamate + NAD+; rate law Competitive inhibition; pH 7.6, 37 °C; concentration(L-Glutamine) 8.3e-05 to 0.001 M, concentration(2-Oxoglutarate) 0.0005 M, concentration(NADH) 0.00015 M, Ki(D-Glutamine) 0.0003 M
  2-Oxoglutarate + L-Glutamine + H+ + NADH => L-Glutamate + NAD+; rate law Competitive inhibition; pH 7.6, 37 °C; concentration(2-Oxoglutarate) 0.0005 M, Ki(L-Citrulline) 0.00813 M, concentration(NADH) 0.00015 M, concentration(L-Glutamine) 8.3e-05 to 0.001 M
  H+ + 2-Oxoglutarate + NADH + L-Glutamine => L-Glutamate + NAD+; rate law Michaelis-Menten; pH 7.8, 23 °C; Km(NADH) 2.6e-06 M, concentration(NADH) 0 to 0.0001 M, concentration(L-Glutamine) 0.01 M, concentration(2-Oxoglutarate) 0.01 M
  NADH + L-Glutamine + H+ + 2-Oxoglutarate => L-Glutamate + NAD+; rate law Michaelis-Menten; pH 7.8, 23 °C; Km(L-Glutamine) 0.001 M, concentration(L-Glutamine) 0 to 0.02 M, concentration(2-Oxoglutarate) 0.01 M, concentration(NADH) 0.0002 M
  2-Oxoglutarate + NADH + L-Glutamine + H+ => NAD+ + L-Glutamate; rate law Michaelis-Menten; pH 7.8, 23 °C; concentration(NADH) 0.0002 M, concentration(2-Oxoglutarate) 0 to 0.0015 M, Km(2-Oxoglutarate) 0.00014 M, concentration(L-Glutamine) 0.01 M
Saccharomyces cerevisiae: glutamate synthase (NADH) (EC 1.4.1.14), GLT1 (Q12680). Source: Saccharomyces cerevisiae has a single glutamate synthase gene coding for a plant-like high-molecular-weight polypeptide (PMID 7836314).
  NADH + 2-Oxoglutarate + L-Glutamine + H+ => L-Glutamate + NAD+; rate law Michaelis-Menten; pH 7, 22 °C; Km(L-Glutamine) 0.000294 M, concentration(L-Glutamine) 0 to 0.005 M, concentration(2-Oxoglutarate) 0.005 M, concentration(NADH) 0.00016 M
  H+ + L-Glutamine + 2-Oxoglutarate + NADH => L-Glutamate + NAD+; rate law Michaelis-Menten; pH 7, 22 °C; concentration(2-Oxoglutarate) 0 to 0.0005 M, Km(2-Oxoglutarate) 0.000104 M, concentration(L-Glutamine) 0.005 M, concentration(NADH) 0.00016 M
  L-Glutamine + H+ + 2-Oxoglutarate + NADH => L-Glutamate + NAD+; rate law Michaelis-Menten; pH 7, 22 °C; concentration(L-Glutamine) 0.005 M, concentration(NADH) 0 to 0.0001 M, concentration(2-Oxoglutarate) 0.005 M, Km(NADH) 3.8e-06 M